Regulon: L19_leader regulon
Species: Bacillus clausii KSM-K16
Database: RegPrecise 3
Biological process: Ribosome biogenesis
Regulator family: RF00556
Regulog: L19_leader - Bacillales
Regulator type: RNA regulatory element
Size: 1 genes in 1 operons
Method: comparative genomics reconstruction; positions are relative to the first gene's start codon

Regulated operons:
Operon rplS
  Element: TACGATATTCCGCTG... at -61 (score 39.3)
  rplS (ABC2287): LSU ribosomal protein L19p
